Organism: Homo sapiens

Causal relations, from stimulus to outcome:
1. KDM5A (Lysine-specific demethylase 5A) destabilizes PTEN by transcriptional regulation.
  Evidence (PMID 31374292; Homo sapiens): The retinoblastoma binding protein 2 (RBP2) belongs to the KDM5 family, and is also known as JARID1A or KDM5A. We found that histone H3 lysine 4 (H3K4) demethylase RBP2 expression is negatively correlated with BCR-ABL expression, which suggests a regulatory link between these two genes. We also discovered that RBP2 mediates the dephosphorylation of BCR-ABL by directly downregulating PTEN expression, depending on histone demethylase activity, while PTEN targets protein phosphatase activity of BCR-ABL, a phosphatase which directly dephosphorylates BCR-ABL.
2. PTEN (Phosphatidylinositol 3,4,5-trisphosphate 3-phosphatase and dual-specificity protein phosphatase PTEN) down-regulates the activity of BCR-ABL (fusion protein) by dephosphorylation.
  Evidence (PMID 31374292; Homo sapiens, chronic myeloid leukemia cell): PTEN targets the protein phosphatase activity of BCR-ABL. PTEN has the same function as PTP1B, which can regulate BCR-ABL dephosphorylation [13]. However, whether PTEN can mediate BCR-ABL dephosphorylation remains unknown. We found that under-expression of PTEN significantly upregulated phosphorylation level of BCR-ABL. In order to verify the mechanisms, co-IP assays were applied, demonstrating the ways in which PTEN and BCR-ABL interact with each other.
3. BCR-ABL (fusion protein) down-regulates the activity of GRB2 by phosphorylation at Tyr52 (DGFIPKNyIEMKPHP), Tyr209 (TGMFPRNyVTPVNRN), Tyr37 (EECDQNWyKAELNGK), Tyr7 (yDFKATAD).
  Evidence (PMID 20554525; Homo sapiens, HEK-293 cell): More recently, however, tyrosine phosphorylation of Grb2 in BCR-ABL-transformed cells on residues Tyr7, Tyr37, Tyr52, and Tyr209 in the SH3 domains has been reported and shown to negatively regulate the Ras/MAPK pathway.
4. BCR-ABL (fusion protein) up-regulates the activity of GRB2 by binding.
  Evidence (PMID 11726515; Homo sapiens, HEK-293T cell): However, direct binding of Grb2 to Bcr/Abl also facilitates its tyrosine phosphorylation, which we propose reflects activation of a physiological negative regulatory mechanism by this oncogenic tyrosine kinase.Direct binding of Grb2 to Bcr/Abl facilitates Grb2 phosphorylation.
  Evidence (PMID 8402896; Chlorocebus aethiops, COS-7 cell): BCR-ABL-induced oncogenesis is mediated by direct interaction with the SH2 domain of the GRB-2 adaptor protein. Mutation of Y177 to phenylalanine (Y177F) abolishes GRB-2 binding and abrogates BCR-ABL-induced Ras activation
5. BCR-ABL (fusion protein) up-regulates the activity of CSF2RA/CSF2RB (complex) [receptor] by phosphorylation.
  Evidence (PMID 14500898; Mus musculus, bone marrow stem cell): This up-regulation required BCR-ABL tyrosine kinase activity and led to IL-3Rbetac/beta chain tyrosine phosphorylation in the absence of detectable IL-3 production. These results suggested that cytokine-independent IL-3 receptor activation could be a dominant signaling component in BCR-ABL-induced leukemogenesis. However, the IL-3Rβc/β chain could act as a cofactor in BCR-ABL-induced leukemogenesis by activation of its many known oncogenic signaling pathways.
  Evidence (PMID 8758906; Homo sapiens, M-07E cell): We demonstrated that Bcr-Abl co-immunoprecipitates with, and constitutively phosphorylates, the common βc,subunit of the interleukin 3 and granulocyte/macrophage-colony stimulating factor receptors.We demonstrate that Bcr-Abl interacts with the common βc subunit of the IL-3 family of receptors and phosphorylates it on tyrosine.
6. BCR-ABL (fusion protein) acts, with unknown effect, on GRB2 by phosphorylation at Tyr160 (QVPQQPTyVQALFDF).
  Evidence (PMID 20554525; Homo sapiens, HEK-293 cell): Our data show that BCR-ABL also phosphorylates Grb2 in Tyr160Previous reports suggested an inhibitory role of Grb2 Tyr7, Tyr37, Tyr52, and Tyr209 phosphorylation in receptor tyrosine kinase signaling (16) (43). Instead, in our system Grb2 Tyr160 mutation was not show to have a role in ALCL proliferation.
7. BCR-ABL (fusion protein) up-regulates the activity of JAK2 by phosphorylation at Tyr1007 (VLPQDKEyYKVKEPG).
  Evidence (PMID 11593427; Mus musculus): In this report, we show that Bcr–Abl forms a complex with Jak2, and induces tyrosine phosphorylation of Jak2; full phosphorylation requires the SH2 domain of Bcr–Abl. We found that Y1007 of Jak2 was phosphorylated in Bcr–Abl positive cells; phosphorylation of Jak2 Y1007 is known to be required for Jak2 kinase activation.
8. BCR-ABL (fusion protein) up-regulates the activity of STAT5A [nuclear factor] by phosphorylation.
  Evidence (PMID 8642285; Mus musculus, 32D cell): Phosphorylation of STAT1 and STAT5 was directly due to the tyrosine kinase activity of Bcr/Abl since it could be activated or deactivated by temperature shifting of cells expressing the Bcr/Abl ts mutant.These data suggest that STATs can be activated directly by Bcr/Abl, possibly bypassing JAK family kinase activation.
9. CSF2RA/CSF2RB (complex: CSF2RA, CSF2RB) [receptor] up-regulates the activity of PI3K (complex) by binding.
  Evidence (PMID 19436055; Homo sapiens): As a consequence of Jak2 activation and tyrosine phosphorylation of the cytoplasmic tail of βc, Src homology 2 and phosphotyrosine binding domain proteins are recruited to the active receptor and initiate the major tyrosine phosphorylation-dependent signaling pathways, including the Jak/signal transducer and activator of transcription, Ras/mitogen-activated protein kinase, and phosphatidylinositol 3 (PI-3) kinase pathways
10. CSF2RA/CSF2RB (complex) [receptor] up-regulates the activity of ERK1/2 (protein family) (indirect).
  Evidence (PMID 19436055; Homo sapiens, monocyte, skeletal muscle): As a consequence of Jak2 activation and tyrosine phosphorylation of the cytoplasmic tail of beta-c, Src homology 2 and phosphotyrosine binding domain proteins are recruited to the active receptor and initiate the major tyrosine phosphorylation-dependent signaling pathways, including the Jak/signal transducer and activator of transcription, Ras/mitogen-activated protein kinase, and phosphatidylinositol 3 (PI-3) kinase pathways
11. JAK2 (Tyrosine-protein kinase JAK2) up-regulates STAT5A [nuclear factor] by phosphorylation at Tyr694 (LAKAVDGyVKPQIKQ).
  Evidence (PMID 9575217; Saccharomyces cerevisiae): Our mutational analysis suggests that the Stat5 SH2 domain is essential for the interaction with Jak2 and that the kinase domain of Jak2 is sufficient for Jak2-Stat5 interaction. Therefore, the Jak kinase domain may be all that is needed to cause Stat phosphorylation in situations where receptor docking is dispensable. [...] Most obviously, mutation of Tyr694 (Stat5a) or Tyr699 (Stat5b) to phenylalanine abolishes phosphorylation
12. JAK2 up-regulates the activity of CSF2RA/CSF2RB (complex) [receptor] by phosphorylation.
  Evidence (PMID 19436055; Homo sapiens, monocyte, skeletal muscle): The GM-CSF receptor does not have intrinsic tyrosine kinase activity, but associates with the tyrosine kinase Jak2 that is required for βc transphosphorylation and the initiation of signaling and biological activity
13. JAK2 increases the expression of MYC [nuclear factor] by transcriptional regulation (indirect).
  Evidence (PMID 12370803; Mus musculus): In this study, we show that Jak2 is involved in c-Myc induction by inducing c-MYC mRNA and protecting c-Myc protein from 26S proteasome-dependent degradation. These results indicate that c-Myc is a downstream target of activated Jak2 in Bcr-Abl positive cells.
14. JAK2 stabilizes MYC [nuclear factor] by binding.
  Evidence (PMID 12370803; Mus musculus): In this study, we show that Jak2 is involved in c-Myc induction by inducing c-MYC mRNA and protecting c-Myc protein from 26S proteasome-dependent degradation. These results indicate that c-Myc is a downstream target of activated Jak2 in Bcr-Abl positive cells.
15. GRB2 (Growth factor receptor-bound protein 2) up-regulates the activity of SOS1 by relocalization.
  Evidence (PMID 10570290; Homo sapiens, U-937 cell; GRB2 associated guanine nucleotide exchange factor Sos activates Ras through the exchange of GDP for GTP): Grb2 binds and activates sos, which then activates ras, and this activates p110 independently of p85.
  Evidence (PMID 23452850; Mus musculus, embryonic cell line; GRB2 associated guanine nucleotide exchange factor Sos activates Ras through the exchange of GDP for GTP): Interaction domains of sos1/grb2 are finely tuned for cooperative control of embryonic stem cell fate.
  Evidence (PMID 8479541; Homo sapiens; GRB2 associated guanine nucleotide exchange factor Sos activates Ras through the exchange of GDP for GTP): Furthermore, our results indicate that the interaction domains of sos1 and grb2 have evolved so as to bind ligands not with maximal strength but with specificities and affinities that maintain cooperativity. Grb2 binds and activates sos, which then activates ras, and this activates p110 independently of p85.
16. STAT5A (Signal transducer and activator of transcription 5A) [nuclear factor] up-regulates Proliferation (phenotype) (indirect).
  Evidence (PMID 10072077; Homo sapiens): Here, we demonstrate that, while lymphoid development is normal, Stat5a/b mutant peripheral T cells are profoundly deficient in proliferation and fail to undergo cell cycle progression or to express genes controlling cell cycle progression
  Evidence (PMID 15353555; Homo sapiens, culture condition:CD34+ cell): Here we report that a persistent activation of STAT5A in human CD34+ cells results in enhanced self-renewal. STAT5A drives the expression of a number of proto-oncogenes and cytokines in human CD34+ cells, as well as a number of erythroid-specific genes, favoring erythroid over myeloid differentiation and providing a long-term proliferative advantage for erythroid progenitors.
17. SOS1 (Son of sevenless homolog 1) up-regulates KRAS as a guanine nucleotide exchange factor.
  Evidence (PMID 25624485; Homo sapiens; Ras proteins bind GDP/GTP and possess intrinsic GTPase activity.): Because the KRAS-GDP to KRAS-GTP transition catalyzed by the GEF, son of sevenless 1 (SOS1), represents the rate-limiting step for nucleotide exchange, disrupting the activating SOS1/KRAS protein interaction has also been the focus of drug development efforts
18. PI3K (complex: PIK3R1, PIK3CA) up-regulates the activity of AKT (protein family) (indirect).
  Evidence (PMID 12167717; Homo sapiens): PKB induction requires phosphorylation of two critical residues, threonine 308 in the activation loop and serine 473 near the carboxyl terminus. Membrane localization of PKB was found to be a primary determinant of serine 473 phosphorylation. PI3K activity was equally important for promoting phosphorylation of serine 473,
  Evidence (PMID 19573809; Homo sapiens, breast cancer cell): However, here we show through phosphoprotein profiling and functional genomic studies that many PIK3CA mutant cancer cell lines and human breast tumors exhibit only minimal AKT activation and a diminished reliance on AKT for anchorage-independent growth
19. PI3K (complex) up-regulates the quantity of PIP3 (small molecule) [receptor] by chemical modification.
  Evidence (PMID 24647478; Homo sapiens): Stimulation of tyrosine kinase receptors initiates a signaling cascade that activates pi3k. Activated pi3k uses pip2 to generate pip3, 24647478
  Evidence (PMID 12040186; Homo sapiens): The activated PI3K converts the plasma membrane lipid phosphatidylinositol-4,5-bisphosphate [PI(4,5)P2] to phosphatidylinositol-3,4,5-trisphosphate [PI(3,4,5)P3].
20. ERK1/2 (protein family: MAPK3, MAPK1) stabilizes MYC [nuclear factor] by phosphorylation at Ser62 (LLPTPPLsPSRRSGL).
  Evidence (PMID 11018017; Rattus norvegicus, embryonic fibroblast): Phosphorylation of Ser 62 is required for Ras-induced stabilization of Myc, likely mediated through the action of ERK.
21. ERK1/2 (protein family) stabilizes BCL2 by phosphorylation at Thr74 (ARTSPLQtPAAPGAA), Thr56 (FSSQPGHtPHPAASR), Ser87 (AAAGPALsPVPPVVH), Ser70 (RDPVARTsPLQTPAA).
  Evidence (PMID 10669763; Homo sapiens, HeLa cell): The results of this study reveal the following novel findings: destruction of the three putative MAP kinase sites at positions 56, 74, and 87 results in ubiquitination and subsequent degradation of the protein. Progressive inactivation of these MAP kinase sites revealed that Bcl-2 stability is mainly regulated by phosphorylation at Thr74 and Ser87, with Ser87 phosphorylation playing a predominant role. TNF-α or the MAP kinase-specific inhibitor PD98059 diminishes Ser87 phosphorylation of Bcl-2 in vivo, while activated ERK2 induces phosphorylation of Bcl-2 in vivo and in vitro.
  Evidence (PMID 10669763; Homo sapiens): The results of this study reveal the following novel findings: destruction of the three putative MAP kinase sites at positions 56, 74, and 87 results in ubiquitination and subsequent degradation of the protein. Progressive inactivation of these MAP kinase sites revealed that Bcl-2 stability is mainly regulated by phosphorylation at Thr74 and Ser87.
  Evidence (PMID 10677502; Chlorocebus aethiops, COS cell): Erk1 and erk2 directly phosphorylate bcl2 exclusively at ser-70.
22. MYC (Myc proto-oncogene protein) [nuclear factor] up-regulates Proliferation (phenotype) (indirect).
  Evidence (PMID 9552384; Homo sapiens): C-myc has emerged as one of the central regulators of mammalian cell proliferation.
23. PIP3 (small molecule) [receptor] up-regulates the activity of PDPK1 by relocalization.
  Evidence (PMID 21798082; Homo sapiens): Pip3 acts in turn as a docking site for two kinases, phosphoinositide-dependent kinase 1 (PDK1) and AKT, and the subsequent phosphorylation of AKT at serine 308 by PDK1, leading to AKT activation.
  Evidence (PMID 9637919; Chlorocebus aethiops): In response to PDGF, binding of ptdlns (3,4,5)p3 and/or ptdlns(3,4)p2 to the PH domain of PDK-1 causes its translocation to the plasma membrane where it co-localises with PKB, significantly contributing to the scale of PKB activation.
24. PIP3 (small molecule) [receptor] up-regulates the activity of PDPK1 by chemical activation.
  Evidence (PMID 19951971; Homo sapiens): PIP3 recruits PDK1 and AKT to the plasma membrane, where PDK1 phosphorylates AKT on Thr308 in the activation loop of the kinase domain.
  Evidence (PMID 9094314; in vitro): We tested the kinase in the presence of several inositol phospholipids and found that only low micromolar concentrations of the D enantiomers of either phosphatidylinositol 3,4,5-triphosphate (PtdIns(3,4,5)P3) or PtdIns(3,4)P2 were effective in potently activating the kinase, which has been named PtdIns(3,4,5)P3-dependent protein kinase-1 (PDK1)
25. KRAS (GTPase KRas) up-regulates PI3K (complex) by binding.
  Evidence (PMID 21779497; Homo sapiens): Grb2 binds and activates sos, which then activates ras, and this activates p110 independently of p85./it was also described that ras interacts with pi3k in a direct manner./lysine residue 227 is essential for the interaction of ras with pi3k phosphatidylinositol 3-kinase (pi3k) is one of the main effector pathways of ras, regulating cell growth, cell cycle entry, cell survival, cytoskeleton reorganization, and metabolism.
26. KRAS up-regulates the activity of BRAF by binding.
  Evidence (PMID 21779497; Homo sapiens): The raf family of proteins (raf-1, a-raf, and b-raf) is serine/threonine kinases that bind to the effector region of ras-gtp, thus inducing translocation of the protein to the plasma membrane. Once there, raf proteins are activated and phosphorylated by different protein kinases.
27. BCL2 (Apoptosis regulator Bcl-2) down-regulates Apoptosis (phenotype) (indirect).
  Evidence (PMID 1286168; Homo sapiens): Bcl-2 functions to inhibit apoptosis in a variety of in vitro and in vivo experiments, suggesting interference with a central mechanism of apoptosis
28. AKT (protein family: AKT1, AKT2, AKT3) down-regulates the activity of FOXO (protein family) [nuclear factor] by phosphorylation at Ser253 (APRRRAVsMDNSNKY), Thr32 (QSRPRSCtWPLQRPE), Ser315 (DFRSRTNsNASTVSG).
  Evidence (PMID 19188143; Homo sapiens, breast cancer cell, prostate gland cancer cell, leukemia cell, glioblastoma cell): Akt-dependent phosphorylation of foxo3a (thr32, ser253, and ser315 for human foxo3) enhances foxo3a/14?3?3 Interaction and promotes foxo3a nuclear export to the cytoplasm, resulting in the repression of foxo3a transcriptional function
  Evidence (PMID 19188143; Homo sapiens, breast cancer cell, prostate gland cancer cell, leukemia cell, glioblastoma cell): Akt-dependent phosphorylation of foxo3a (thr32, ser253, and ser315 for human foxo3) enhances foxo3a/14-3-3 Interaction and promotes foxo3a nuclear export to the cytoplasm, resulting in the repression of foxo3a transcriptional function
29. AKT (protein family) down-regulates FOXO (protein family) [nuclear factor] by phosphorylation at Ser197 (APRRRAAsMDSSSKL), Thr24 (LPRPRSCtWPLPRPE), Ser319 (TFRPRTSsNASTISG), Ser256 (SPRRRAAsMDNNSKF), Ser262 (TFRPRSSsNASSVST).
  Evidence (PMID 16272144; Homo sapiens): Foxo4 transcription factor, also referred to afx, contains three putative phosphorylation motif sites for protein kinase b (pkb), thr32, ser197, and ser262, and it is proposed that phosphorylated foxo4 stays in the cytosol and is imported to the nucleus through dephosphorylation to induce target gene expression
  Evidence (PMID 10377430; in vitro, CV-1 cell): Here we show that the activation of phosphatidylinositol 3 (PI3) kinase by extracellular growth factors induces phosphorylation, nuclear export, and transcriptional inactivation of FKHR1, a member of the FKHR subclass of the forkhead family of transcription factors. Protein kinase B (PKB)/Akt, a key mediator of PI3 kinase signal transduction, phosphorylated recombinant FKHR1 in vitro at threonine-24 and serine-253. Mutants FKHR1(T24A), FKHR1(S253A), and FKHR1(T24A/S253A) were resistant to both PKB/Akt-mediated phosphorylation and PI3 kinase-stimulated nuclear export.
  Evidence (PMID 11237865; Homo sapiens): The transcription factor, forkhead in rhabdomyosarcoma (fkhr), is phosphorylated at three amino acid residues (thr-24, ser-256 and ser-319) by protein kinase b (pkb)alpha.Fkhr (forkhead in rhabdomyosarcoma), afx (all1 fused gene from chromosome x) and fkhrl1 (fkhr-like 1) are phosphorylated directly by pkb in cells, preventing them from stimulating gene transcription and leading to their exit from the nucleus
30. AKT (protein family) destabilizes FOXO (protein family) [nuclear factor] by phosphorylation.
  Evidence (PMID 21440011; Homo sapiens): Phosphorylation of FoxOs by Akt inhibits transcriptional functions of FoxOs and contributes to cell survival, growth and proliferation.The PI3K/Akt signaling regulates cell proliferation and survival in part by phosphorylating FoxOs to promote their interaction with 14-3-3 protein that results in nuclear exclusion and eventual ubiquitin proteasome pathway (UPP)-dependent degradation of FoxOs
31. AKT (protein family) acts, with unknown effect, on MTOR by phosphorylation at Ser2448 (RSRTRTDsYSAGQSV).
  Evidence (PMID 10910062; Homo sapiens): AKT phosphorylated mTOR at two COOH-terminal sites (Thr2446 and Ser2448) in vitro, Ser2448 was the major phosphorylation site in insulin-stimulated or -activated AKT-expressing human embryonic kidney cells. These results demonstrate that mTOR is a direct target of the PI3K-AKT signaling pathway in mitogen-stimulated cells, and that the identified AKT phosphorylation sites are nested within a repressor domain that negatively regulates the catalytic activity of mTOR.
32. AKT (protein family) down-regulates BRAF by phosphorylation at Thr440 (EDRNRMKtLGRRDSS), Ser364 (FGQRDRSsSAPNVHI), Ser428 (GPQRERKsSSSSEDR).
  Evidence (PMID 10869359; Homo sapiens): We show that phosphorylation of b-raf by akt occurs at multiple residues within its amino terminal regulatory domain, at both the conserved and unique phosphorylation sites. Akt phosphorylated b-raf on s364 and s428 to inactivate its kinase activity b-raf contains three akt consensus sites, table i. One site, ser364 is conserved with c-raf;however, two sites, ser428 and thr439, are unique to b-raf
33. AKT (protein family) up-regulates MTOR (indirect).
  Evidence (PMID 12782654; Homo sapiens, muscle, skeletal muscle): It was shown recently that akt activates mtor through direct phosphorylation of tsc2 the serine/threonine kinase akt is an upstream positive regulator of the mammalian target of rapamycin (mtor). However, the mechanism by which akt activates mtor is not fully understood. The known pathway by which akt activates mtor is via direct phosphorylation and tuberous sclerosis complex 2 (tsc2), which is a negative regulator of mtor.
34. AKT (protein family) down-regulates FOXO (protein family) [nuclear factor] by relocalization.
  Evidence (PMID 18423396; Mus musculus, MEF cell): Akt1/PKBalpha was found to be the major regulator of phosphorylation and nuclear export of FoxO1, whose presence in the nucleus strongly attenuates adipocyte differentiation
35. PDPK1 (3-phosphoinositide-dependent protein kinase 1) up-regulates the activity of AKT (protein family) by phosphorylation at Thr308 (KDGATMKtFCGTPEY).
  Evidence (PMID 10226025; Rattus norvegicus, brain): Protein kinase B (PKB) is activated by phosphorylation of Thr308 and of Ser473. Thr308 is phosphorylated by the 3-phosphoinositide-dependent protein kinase-1 (PDK1) but the identity of the kinase that phosphorylates Ser473 (provisionally termed PDK2) is unknown.
  Evidence (PMID 9512493; Homo sapiens, muscle, skeletal muscle, myotube): The activation of PKBbeta and PKBamma by PDK11 was accompanied by the phosphorylation of the residues equivalent to Thr308 in PKBalpha, namely Thr309 (PKBbeta) and Thr305 (PKBgamma)
  Evidence (PMID 12808134; Mus musculus): Akt1 and akt2 are phosphorylated and activated by the protein kinase pdk1 at thr-308 or thr-309, respectively, in the activation t-loop, and further activation occurs through phosphorylation at ser-473 or ser-474, respectively. In this paper, we demonstrate that this is indeed the case, and report the purification and initial characterization of a 3 phosphoinositide-dependent protein kinase, pdk1, which activates pkb by phosphorylating it at thr308. Akt is directly phosphorylated and activated by pdk1. Akt/pkb activation requires the phosphorylation of thr308 in the activation loop by the phosphoinositide-dependent kinase 1 (pdk1).
36. BRAF (Serine/threonine-protein kinase B-raf) up-regulates the activity of ERK1/2 (protein family) (indirect).
  Evidence (PMID 21900390; Homo sapiens): RAF, a cytoplasmic serine-threonine protein kinase, is a member of the RAS-RAF-MEK-ERK cell-signaling pathway [also known as the MAP kinase (MAPK) pathway], and it plays an essential role in mediating cellular differentiation, proliferation, senescence, and survival in response to extracellular cues. Raf phosphorylates and activates MAP-ERK kinase (MEK), which phosphorylates and activates extracellular signal-regulated kinase (ERK).
37. BRAF up-regulates MEK1/2 (protein family) by phosphorylation.
  Evidence (PMID 8668348; Homo sapiens): We show that, consequently, b-raf interacts with mek-1 and mek-2 with a better affinity than does c-raf-1, thus strengthening the notion that b-raf is a stronger mek activator than c-raf-l.
38. BRAF up-regulates the activity of MEK1/2 (protein family) by phosphorylation.
  Evidence (PMID 21900390; Homo sapiens): BRAFV600E has been shown to initiate thyroid follicular cell transformation. The BRAFV600E mutation disrupts the hydrophobic interaction, enabling the BRAF kinase to fold into a catalytically active formation, resulting in an almost 500-fold increase in kinase activity. Mutant BRAF can dimerize and activate MEK without Ras activation.
39. MTOR (Serine/threonine-protein kinase mTOR) up-regulates Proliferation (phenotype) (indirect).
  Evidence (PMID 15829723; Homo sapiens, skeletal muscle): Phosphorylation of mTOR by Akt leads to mTOR activation (40, 52) and the subsequent activation of p70S6K (47). This latter event has great potential importance for the promotion of muscle growth by the IGF-I/Akt/mTOR pathway, because p70S6k is a potent stimulator of protein synthesis that can be activated by increases in muscle contraction
40. MTOR up-regulates the activity of AKT (protein family) by phosphorylation at Ser473 (RPHFPQFsYSASGTA); acting in mTORC2.
  Evidence (PMID 15718470; Homo sapiens, HT-29 cell, A-549 cell): The rictor-mtor complex directly phosphorylated akt/pkb on ser473 in vitro and facilitated thr308 phosphorylation by pdk1
  Evidence (PMID 21592956; Homo sapiens, blood platelet): Protein kinase B (PKB, Akt) is a Ser/Thr kinase involved in the regulation of cell survival, proliferation, and metabolism and is activated by dual phosphorylation on Thr(308) in the activation loop and Ser(473) in the hydrophobic motif. It plays a contributory role to platelet function, although little is known about its regulation. In this study, we investigated the role of the mammalian target of rapamycin complex (mTORC)-2 in Akt regulation using the recently identified small molecule ATP competitive mTOR inhibitors PP242 and Torin1.
41. FOXO (protein family: FOXO6, FOXO3, FOXO4, FOXO1) [nuclear factor] up-regulates Apoptosis (phenotype) (indirect).
  Evidence (PMID 14976264; Homo sapiens, HEK-293 cell): Sirt1 inhibited foxo3's ability to induce cell death.
42. MEK1/2 (protein family: MAP2K2, MAP2K1) up-regulates ERK1/2 (protein family) by phosphorylation.
  Evidence (PMID 11971971; Homo sapiens): Mapk1 is phosphorylated by map2k1/mek1 and map2k2/mek2 on thr-185 and tyr-187 in response to external stimuli like insulin or ngf. Both phosphorylations are required for activity.

Genes: AKT1, AKT2, AKT3, BCL2, BRAF, CSF2RA, CSF2RB, FOXO1, FOXO3, FOXO4, FOXO6, GRB2, JAK2, KDM5A, KRAS, MAP2K1, MAP2K2, MAPK1, MAPK3, MTOR, MYC, PDPK1, PIK3CA, PIK3R1, PTEN, SOS1, STAT5A

Pathway: BCR-ABL in AML
SIGNOR pathway: SIGNOR-AML-BCRABL

The t(9;22)(q34;q11) reciprocal translocation (Philadelphia chromosome, Ph) is a molecular hallmark of chronic myeloid leukemia (CML). This translocation produces a protein that results from the fusion of BCR (chr. 22) to ABL1 (chr.9). The resulting chimeric proteins have different molecular weights: p190, associated to B-cell acute lymphoblastic leukemia (ALL), p210 (CML) or p230. The BCR-Abl protein is a constitutively activated tyrosine kinase, that triggers the RAS and Jun-kinase signaling playing a major role in transformation and proliferation. Inhibition of apoptosis is thought to result from the activation of the PI-3 kinase/AKT and RAS pathways, with induction of c-myc and BCL-2. BCR/ABL affects the JAK/ STAT signaling, which is constitutively active in BCR/ABL-positive cell lines and in primary cells from CML patients, probably contributing to the induction of cytokine independence.